Reaction: hydrogencarbonate (MNXM1094693) + methylphosphonate (MNXM19346) + H(+) (MNXM1) = 2-hydroxyethylphosphonate (MNXM2067) + O2 (MNXM735438)
Mass and charge balanced.
Compounds:
- hydrogencarbonate (MNXM1094693; chebi:17544), CHO3, charge -1, SMILES [H]OC(=O)[O-]
- methylphosphonate (MNXM19346; chebi:68684), CH4O3P, charge -1, SMILES [H]OP(=O)([O-])C([H])([H])[H]
- H(+) (MNXM1; mnx:PROTON), H, charge 1, SMILES [H+]
- 2-hydroxyethylphosphonate (MNXM2067; chebi:60991), C2H6O4P, charge -1, SMILES O=P([O-])(O)CCO
- O2 (MNXM735438; chebi:15379), O2, charge 0, SMILES O=O

The same reaction in each source database:
- KEGG: 2-Hydroxyethylphosphonate + Oxygen <=> Methylphosphonate + HCO3-
- MetaCyc: 2-hydroxyethylphosphonate + dioxygen => methylphosphonate + hydrogen carbonate + H+
- Rhea: 2-hydroxyethylphosphonate + O2 = methylphosphonate + hydrogencarbonate + H(+)
- ModelSEED: O2 + 2-Hydroxyethylphosphonate = H+ + H2CO3 + MePn

Names: 2-hydroxyethylphosphonate:O2 1,2-oxidoreductase (methylphosphonate forming); methylphosphonate synthase
EC numbers: 1.13.11.73 (methylphosphonate synthase)
Source identifiers: KEGG R10191, MetaCyc RXN-13856, Rhea 34615, ModelSEED rxn40068
MetaNetX MNXR113556
